# alpha-lytic endopeptidase
EC 3.4.21.12
Class: Hydrolases > Acting on peptide bonds (peptidases) > Serine endopeptidases
Also called: myxobacter alpha-lytic proteinase; alpha-lytic proteinase; alpha-lytic protease; Mycobacterium sorangium alpha-lytic proteinase; Myxobacter 495 alpha-lytic proteinase; Myxobacter alpha-lytic proteinase

## Reaction
* Preferential cleavage: Ala!, Val! in bacterial cell walls, elastin and other proteins

## Comment
* From the myxobacterium Lysobacter enzymogenes. In peptidase family S1 (trypsin family)

## Orthologs
* alpha-lytic endopeptidase (alpha-LP, K20136)

## History
* EC 3.4.21.12 created 1972

## References
* Olson MO et al. Priaary structure of alpha-lytic protease: a bacterial homologue of the pancreatic serine proteases. Nature 228:438-42 (1970) PMID:5482494
* Polgar and L. Structure and function of serine proteases. In: Neuberger, A. and Brocklehurst, K. (Eds.), New Comprehensive Biochemistry: Hydrolytic Enzymes, vol. 16, Elsevier, Amsterdam, 1987, p. 159-200.
* Epstein DM and Wensink PC. The alpha-lytic protease gene of Lysobacter enzymogenes. The nucleotide sequence predicts a large prepro-peptide with homology to pro-peptides of other chymotrypsin-like enzymes. J Biol Chem 263:16586-90 (1988) PMID:3053694
* Bone R et al. Structural analysis of specificity: alpha-lytic protease complexes with analogues of reaction intermediates. Biochemistry 28:7600-9 (1989) PMID:2611204
